Pathway figure: Thiamine Is Required for Virulence and Survival of Pseudomonas syringae pv. tomato DC3000 on Tomatoes
Paper: Thiamine Is Required for Virulence and Survival of Pseudomonas syringae pv. tomato DC3000 on Tomatoes. Jun Liu, et al. Front Microbiol. 2022;13:903258. PMC9247456, F1

Caption: Diagram showing a putative thiamine biosynthesis pathway. Black arrows indicate thiamine biosynthetic (TBS) pathway. HMP-P, hydroxymethyl pyrimidine phosphate; HMP-PP, 4-amino-5-hydroxymethyl-2-methylpyrimidine diphosphate; HET-P, 5-(2-hydroxyethyl)-4-methylthiazole phosphate; TMP, thiamine monophosphate; AIR, aminoimidazole ribotide; TPP, thiamine pyrophosphate.
